Pan2 (MGI:MGI:1918984)
Organism: Mus musculus
Type: Gene Ontology causal activity model

Annotated activities:
- Pan2 acts causally upstream of or within nuclear-transcribed mRNA poly(A) tail shortening [GO_REF:0000008]
- Pan2 acts causally upstream of or within nuclear-transcribed mRNA catabolic process [GO_REF:0000008]
- Pan2 has protein binding; input Pan3 [PMID 18625844]
Other statements:
- Pan2 (located in P-body) [PMID 18625844]
- Pan2 (located in cytoplasm) [GO_REF:0000008]